MNXR119743: reaction in the MetaNetX namespace

Reaction: GDP-3-dehydro-6-deoxy-alpha-D-mannose + an aminated amino group donor = GDP-mycosamine + a deaminated amine donor
Not balanced or not checked.
Compounds:
- GDP-3-dehydro-6-deoxy-alpha-D-mannose (MNXM1100545; metacycM:CPD-17205), C16H21N5O15P2, charge -2, SMILES C[C@H]1O[C@H](OP(=O)([O-])OP(=O)([O-])OC[C@H]2O[C@@H](N3C=NC4=C3N=C(N)NC4=O)[C@H](O)[C@@H]2O)[C@@H](O)C(=O)[C@@H]1O
- an aminated amino group donor (MNXM4466; metacycM:Aminated-Amine-Donors), H6N*, charge 1, SMILES [H][*]([H])([H])[N+]([H])([H])[H]
- GDP-mycosamine (MNXM1100730; metacycM:CPD-17206), C16H25N6O14P2, charge -1, SMILES C[C@H]1O[C@H](OP(=O)([O-])OP(=O)([O-])OC[C@H]2O[C@@H](N3C=NC4=C3N=C(N)NC4=O)[C@H](O)[C@@H]2O)[C@@H](O)[C@@H]([NH3+])[C@@H]1O
- a deaminated amine donor (named as in the source reaction)
EC numbers: 2.6.1

The same reaction in each source database:
- MetaCyc RXN-15970: GDP-3-dehydro-6-deoxy-alpha-D-mannose + an aminated amino group donor => GDP-mycosamine + a deaminated amino group donor
- ModelSEED rxn48567: Aminated-Amine-Donors + GDP-3-dehydro-6-deoxy-alpha-D-mannose = Deaminated-Amine-Donors + GDP-mycosamine
